Organism: Homo sapiens
Source: CORUM
Cell line: SH-SY5Y cells
Purification: coimmunoprecipitation
Reference: PMID 11872740

Subunits (2):
- ADORA2A (adenosine A2a receptor): Adenosine receptor A2a
- DRD2 (dopamine receptor D2): D(2) dopamine receptor

Complex: ADORA2A-DRD2(long) complex
DRD2 is alternatively spliced, the variant in this complex is DRD2(long)
Functions: G protein-coupled adenosine receptor signaling pathway; G protein-coupled receptor signaling pathway; G protein-coupled dopamine receptor signaling pathway; G protein-coupled purinergic nucleotide receptor signaling pathway
